MNXR188227: Transport of 3-hydroxyhexadecanoylcoa from mitochondria into the cytosol

Reaction: (3R)-hydroxyhexadecanoyl-CoA [side 1] = (3R)-hydroxyhexadecanoyl-CoA [side 2]
Mass and charge balanced. Transport between compartments.

The same reaction in each source database:
- BiGG HDECAACBP (Transport of 3-hydroxyhexadecanoylcoa from mitochondria into the cytosol): 3-hydroxyhexadecanoylcoa [cytosol] = 3-hydroxyhexadecanoylcoa [mitochondrion]
